Relations of Homo sapiens TMEM88 in Comparative Toxicogenomics Database, through Pathway Commons
Pathway Commons computed the links between genes from records about chemicals. Many just mean that two genes share a chemical or a treatment in the cited papers.

TMEM88 has its expression controlled by NOG [PMID 27188386].
TMEM88 is affected by 15-acetyldeoxynivalenol [PMID 23792671]; 17beta-estradiol [PMID 25321415]; N(alpha)-methyl-L-tryptophan [PMID 31054353]; S-(1,2-dichlorovinyl)-L-cysteine [PMID 35811015]; aristolochic acid A [PMID 33212167]; benzo[a]pyrene [PMID 27901495]; cisplatin [PMID 27392435]; cytarabine [PMID 21198554]; diallyl disulfide [PMID 36758788]; dorsomorphin [PMID 27188386]; doxorubicin [PMID 29803840]; entinostat [PMID 26272509, 27188386]; gold molecular entity [PMID 34973136]; lipopolysaccharide [PMID 35811015]; melphalan [PMID 22363485]; methylisothiazolinone [PMID 31629900]; methylmercury chloride [PMID 23179753]; ozone [PMID 35430440]; panobinostat [PMID 26272509, 27188386]; rifampicin [PMID 24552687]; rotenone [PMID 29955902]; sodium arsenite [PMID 34032870]; sunitinib [PMID 31533062]; trichostatin A [PMID 24935251, 26272509, 27188386]; triclosan [PMID 30510588].
TMEM88 is affected by valproic acid [PMID 23179753, 24383497, 24935251, 25979313, 26272509, 27188386 and 1 more].